EC 1.5.1.20: methylenetetrahydrofolate reductase [NAD(P)H] (BRENDA) (part 1 of 6)
Synonyms: 10-methylenetetrahydrofolate reductase, 5,10-CH2-H4folate reductase, 5,10-methylenetetrahydrofolate reductase, 5,10-methylenetetrahydrofolate reductase (FADH2), 5,10-methylenetetrahydrofolate reductase (NADPH), 5,10-methylenetetrahydrofolic acid reductase, 5,10-methylenetetrahydropteroylglutamate reductase, 5-methylenetetrahydrofolate:NADP+ oxidoreductase, 5-methyltetrahydrofolate:(acceptor) oxidoreductase, 5-methyltetrahydrofolate:NAD oxidoreductase, 5-methyltetrahydrofolate:NAD+ oxidoreductase, 5-methyltetrahydrofolate:NADP+ oxidoreductase, AtMTHFR-1, CH2-THF dehydrogenase, EC 1.1.1.171, EC 1.1.1.68, EC 1.1.99.15, MET13, methylenetetrahydrofolate (reduced riboflavin adenine dinucleotide) reductase, methylenetetrahydrofolate dehydrogenase, methylenetetrahydrofolate dehydrogenase/methenyltetrahydrofolate cyclohydrolase, methylenetetrahydrofolate reductase, methylenetetrahydrofolate reductase (NADPH), methylenetetrahydrofolic acid reductase, More, MR, MTHFD2L, MTHFR, MTHFR2, N5,10-methylenetetrahydrofolate reductase, N5,N10-methylenetetrahydrofolate reductase, NADH:CH2-H4folate oxidoreductase, NapAB, reductase, methylenetetrahydrofolate (reduced nicotinamide adenine dinucleotide phosphate), reductase, methylenetetrahydrofolate (reduced riboflavin adenine dinucleotide), respiratory nitrate reductase
KEGG pathways: Arginine and proline metabolism; Biosynthesis of secondary metabolites; Microbial metabolism in diverse environments; Nitrogen metabolism; One carbon pool by folate
MetaCyc pathways: L-arginine degradation VI (arginase 2 pathway); L-arginine degradation XIII (reductive Stickland reaction); L-proline biosynthesis I (from L-glutamate); L-proline biosynthesis III (from L-ornithine); folate transformations I; folate transformations II (plants); folate transformations III (E. coli); menaquinol-4 biosynthesis II; reductive acetyl coenzyme A pathway I (homoacetogenic bacteria)
BRENDA pathways: reductive acetyl coenzyme A pathway; tetrahydrofolate metabolism

Kutzbach, C.; Stokstad, E.L.R. Mammalian methylenetetrahydrofolate reductase. Partial purification, properties, and inhibition by S-adenosylmethionine (1971), Biochim. Biophys. Acta, 250, 459-477.
Organisms: Rattus norvegicus, Sus scrofa
Natural substrates and products: 5,10-methylenetetrahydrofolate + NADPH -> ? [Rattus norvegicus, Sus scrofa]
Substrates and products: 5,10-methylenetetrahydrofolate + NADH + H+ <=> 5-methyltetrahydrofolate + NAD+ [Sus scrofa]; 5,10-methylenetetrahydrofolate + NADPH -> 5-methyltetrahydrofolate + NADP+ (ferricyanide, dichlorophenolindophenol and cytochrome c can act as electron acceptors) [Sus scrofa]; 5,10-methylenetetrahydrofolate + NADPH -> 5-methyltetrahydrofolate + NADP+ (equilibrium far on the side of methyltetrahydrofolate formation) [Rattus norvegicus, Sus scrofa]; 5,10-methylenetetrahydrofolate + NADPH -> 5-methyltetrahydrofolate + NADP+ (specific for (+)-diastereoisomer) [Rattus norvegicus, Sus scrofa]; 5-methyltetrahydrofolate + oxidized menadione -> 5,10-methylenetetrahydrofolate + reduced menadione [Rattus norvegicus, Sus scrofa]
Cofactors: FAD (flavoprotein) [Sus scrofa]; FMN (no effect) [Rattus norvegicus, Sus scrofa]; NADH (low activity) [Sus scrofa]; NADPH (specific for) [Sus scrofa]
Metals and ions: no evidence for participation of heavy metals ions in catalytic process [Sus scrofa]
Inhibitors (-): dicoumarol (inhibits menadione reductase activity only) [Sus scrofa]; Mersalyl (80% inhibition at 1 mM) [Sus scrofa]; NADH (substrate inhibition above 1 mM) [Sus scrofa]; p-chloromercuribenzoate (60% inhibition of the methylenetetrahydrofolate reductase activity at 0.04 mM, 83% inhibition of the menadione reductase activity at 0.04 mM) [Sus scrofa]; S-adenosylmethionine (allosteric inhibition; inhibition partially reversed by S-adenosylhomocysteine) [Sus scrofa]
KM: 0.021 mM for 5,10-methylenetetrahydrofolate (methylenetetrahydrofolate reductase reaction) [Sus scrofa]; 0.033 mM for NADPH (methylenetetrahydrofolate reductase reaction) [Sus scrofa]; 0.049 mM for NADPH (reduction of menadione) [Sus scrofa]; 0.085 mM for NADH (reduction of menadione) [Sus scrofa]; 0.31 mM for NADH (methylenetetrahydrofolate reductase reaction) [Sus scrofa]
Specific activity: 78 µmol/min/mg [Rattus norvegicus]; 153 µmol/min/mg [Sus scrofa]
Source tissue: liver [Rattus norvegicus, Sus scrofa]
pH optimum: 6.6-6.7 (methylenetetrahydrofolate reductase reaction) [Sus scrofa]; 7.1 (menadione reductase reaction) [Sus scrofa]
pH range: 5.8-8.6 (about 60% of activity maximum at pH 5.8, about 50% of activity maximum at pH 8.6, menadione reductase activity) [Sus scrofa]; 6.2-7.3 (half-maximal activity at pH 6.2 and pH 7.3, methylenetetrahydrofolate reductase reaction) [Sus scrofa]
Temperature range: 25-45 °C (methylenetetrahydrofolate reductase reaction, slow increase of activity between 25°C and 45°C) [Sus scrofa]
Thermal stability: 45 °C (inactivation above) [Sus scrofa]

Pearson, A.G.M.; Turner, A.J. Folate-dependent 1-carbon transfer to biogenic amines mediated by methylenetetrahydrofolate reductase (1975), Nature, 258, 173-174.
Organisms: Sus scrofa
Protein: a single enzyme with methylenetetrahydrofolate reductase and dopamine methyltransferase activity
Natural substrates and products: 5,10-methylenetetrahydrofolate + NADPH -> ? (initial enzyme in pathway leading to synthesis of S-adenosylmethionine)
Substrates and products: 5,10-methylenetetrahydrofolate + NADPH -> 5-methyltetrahydrofolate + NADP+
Inhibitors (-): 2,4-dihydroxyphenylacetic acid (at 0.01 M); S-adenosylmethionine (inhibition partially reversed by S-adenosylhomocysteine)
Specific activity: 0.1 µmol/min/mg
Source tissue: liver
Molecular weight: 170000-190000 Da (gel filtration, single enzyme with methylenetetrahydrofolate reductase and dopamine methyltransferase activity)

Matthews, R.G.; Daubner, S.C. Modulation of methylenetetrahydrofolate reductase activity by S-adenosylmethionine and by dihydrofolate and its polyglutamate analogues (1982), Adv. Enzyme Regul., 20, 123-131.
Organisms: Sus scrofa
Natural substrates and products: 5,10-methylenetetrahydrofolate + NADPH -> ? (branch point in folate metabolism)
Substrates and products: 5,10-methylenetetrahydrofolate + NADPH => 5-methyltetrahydrofolate + NADP+
Cofactors: FAD (flavoprotein)
Inhibitors (-): dihydrofolate (competitive with respect to 5,10-methylenetetrahydrofolate and uncompetitive with respect to NADPH); dihydropteroylpolyglutamate; Polyglutamate analogues; S-adenosylmethionine (inhibition partially reversed by S-adenosylhomocysteine)
Ki: dihydropteroylpolyglutamate inhibitors with different numbers of glutamyl residues; 0.0065 mM for dihydrofolate
Source tissue: liver
Purification: homogeneity

Vanoni, M.A.; Ballou, D.P.; Matthews, R.G. Methylenetetrahydrofolate reductase. Steady state and rapid reaction studies on the NADPH-methylenetetrahydrofolate, NADPH-menadione, and methyltetrahydrofolate-menadione oxidoreductase activities of the enzyme (1983), J. Biol. Chem., 258, 11510-11514.
Organisms: Sus scrofa
Reaction and mechanism: 5-methyltetrahydrofolate + NAD(P)+ = 5,10-methylenetetrahydrofolate + NAD(P)H + H+ (mechanism)
Natural substrates and products: 5,10-methylenetetrahydrofolate + NADPH -> ?
Substrates and products: (6R,S)-5,10-methylenetetrahydrofolate + ? -> ?; 5,10-methylenetetrahydrofolate + NADPH -> 5-methyltetrahydrofolate + NADP+ (ping pong bi bi mechanism); 5-methyltetrahydrofolate + oxidized menadione -> 5,10-methylenetetrahydrofolate + reduced menadione; NADPH + H+ + menadione -> NADP+ + menadiol
KM: 0.028 mM for NADPH (NADPH-menadione oxidoreductase reaction)
kcat: 50 s-1 for methylenetetrahydrofolate; 160 s-1 for NADPH
Source tissue: liver
Purification: homogeneity

Varalakshmi, K.; Savithri, H.S.; Rao, N.A. Identification of amino acid residues essential for enzyme activity of sheep liver 5,10-methylenetetrahydrofolate reductase (1986), Biochem. J., 236, 295-298.
Organisms: Ovis aries
Inhibitors (-): diethyldicarbonate (20 mM NADP+ and 20 mM NAD+ partially protected the enzyme against inactivation whereas 20 mM nicotinamide gives complete protection); residues essential for enzyme activity: arginine, histidine, tryptophan; N-bromosuccinimide (inactivates the enzyme by modification of tryptophan); Phenylglyoxal
Source tissue: liver

Matthews, R.G. Methylenetetrahydrofolate reductase from pig liver (1986), Methods Enzymol., 122, 372-381.
Organisms: Sus scrofa
Reaction and mechanism: 5-methyltetrahydrofolate + NAD(P)+ = 5,10-methylenetetrahydrofolate + NAD(P)H + H+ (mechanism)
Natural substrates and products: 5,10-methylenetetrahydrofolate + NADPH -> ? (initial enzyme in pathway leading to synthesis of S-adenosylmethionine)
Substrates and products: 1-pyrroline-5-carboxylate + NADH + H+ <=> L-proline + NAD+; 5,10-methylenetetrahydrofolate + NADPH -> 5-methyltetrahydrofolate + NADP+ (ping pong kinetics); 5,10-methylenetetrahydrofolate + NADPH -> 5-methyltetrahydrofolate + NADP+ (enzyme also catalyzes the NADPH-linked reduction of quinoid dihydrofolate and dihydropterin derivates); 5-methyltetrahydrofolate + oxidized menadione -> 5,10-methylenetetrahydrofolate + reduced menadione (ping pong kinetics); NADPH + H+ + menadione -> NADP+ + menadiol (ping pong kinetics)
Cofactors: FAD (flavoprotein); FAD (each subunit contains noncovalently bound FAD)
Inhibitors (-): dihydrofolate; dihydropteroylhexaglutamate; dihydropteroylpolyglutamate (most potent inhibitor is dihydropteroylhexaglutamate); S-adenosylmethionine (inhibition partially reversed by S-adenosylhomocysteine)
Ki: 0.000013 mM for dihydropteroylhexaglutamate
KM: 0.016 mM for NADPH (5,10-methylenetetrahydrofolate reductase reaction, pH 7.2); 0.019 mM for 5,10-methylenetetrahydrofolate (methylenetetrahydrofolate reductase reaction, pH 6.7); 0.088 mM for 5,10-methylenetetrahydrofolate (methylenetetrahydrofolate reductase reaction, pH 7.2)
kcat: 160 s-1 for NADH
Specific activity: different assay methods; 19.4 µmol/min/mg
Source tissue: liver
Subunits: dimer (dimer or trimer, 2 or 3 * 77300, SDS-PAGE)
Molecular weight: 77300 Da (SDS-PAGE); 136000 Da (scanning transmission electron microscopy)
Stability: extremely sensitive to proteolysis
Storage: -70°C, 10% glycerol, several months
Purification: homogeneity

Jencks, D.A.; Matthews, R.G. Allosteric inhibition of methylenetetrahydrofolate reductase by adenosylmethionine. Effects of adenosylmethionine and NADPH on the equilibrium between active and inactive forms of the enzyme and on the kinetics of approach to equilibrium (1987), J. Biol. Chem., 262, 2485-2493.
Organisms: Sus scrofa
Inhibitors (-): S-adenosylmethionine effect on equilibrium between active and inactive form of enzyme

Zhou, J.; Kang, S.S.; Wong, P.W.K.; Fournier, B.; Rozen, R. Purification and characterization of methylenetetrahydrofolate reductase from human cadaver liver [published erratum appears in Biochem Med Metab Biol 1990 Oct;44(2):200] (1990), Biochem. Med. Metab. Biol., 43, 234-242.
Organisms: Homo sapiens
Natural substrates and products: 5,10-methylenetetrahydrofolate + NADPH -> ? (first step in biosynthesis of methyl groups)
Substrates and products: 5,10-methylenetetrahydrofolate + NADPH -> 5-methyltetrahydrofolate + NADP+; 5-methyltetrahydrofolate + oxidized menadione -> 5,10-methylenetetrahydrofolate + reduced menadione; NADPH + H+ + menadione -> NADP+ + menadiol
Cofactors: FAD (required)
Inhibitors (-): S-adenosylmethionine (inhibition of the enzyme in crude extracts from fresh liver biopsies, but not after purification from cadaver liver); tetrahydrofolate
KM: 0.012 mM for 5,10-methylenetetrahydrofolate (NADPH-5,10-methylenetetrahydrofolate-oxidoreductase reaction); 0.017 mM for NADPH (NADPH-menadione oxidoreductase reaction); 0.038 mM for 5-methyltetrahydrofolate (5,10-methylenetetrahydrofolate-oxidoreductase reaction)
Specific activity: 0.367 µmol/min/mg
Source tissue: liver
Subunits: dimer (2 * 75000, SDS-PAGE and inhibition studies)
Molecular weight: 75000 Da (SDS-PAGE); 150000 Da (gel filtration)
pH optimum: 6.5 (NADPH-tetrahydrofolate oxidoreductase activity); 6.6 (methyltetrahydrofolate-menadione oxidoreductase activity); 7.2 (NADPH-menadione oxidoreductase activity)
Temperature optimum: 37 °C
Stability: extremely sensitive to proteolysis
Purification: homogeneity

Green, J.M.; Ballou, D.P.; Matthews, R.G. Examination of the role of methylenetetrahydrofolate reductase in incorporation of methyltetrahydrofolate into cellular metabolism (1988), FASEB J., 2, 42-47.
Organisms: Sus scrofa
Protein: overview
Natural substrates and products: 5,10-methylenetetrahydrofolate + NADPH -> ? (overview: role in incorporation of methyltetrahydrofolate into cellular metabolism)
Substrates and products: 5-methyltetrahydropteroylmonoglutamate + 5,10-methylenetetrahydropteroylhexaglutamate <=> 5,10-methylenetetrahydropteroylmonoglutamate + 5-methyltetrahydropteroylhexaglutamate
Inhibitors (-): NADPH (100 mM); Polyglutamate analogues; S-adenosylmethionine (0.05 mM)
KM: 0.0019 mM for 5-methyltetrahydropteroylhexaglutamate; 0.033 mM for 5-methyltetrahydropteroylmonoglutamate

Black, K.A.; Eells, J.T.; Noker, P.E.; Hawtrey, C.A.; Tephly, T.R. Role of hepatic tetrahydrofolate in the species difference in methanol toxicity (1985), Proc. Natl. Acad. Sci. USA, 82, 3854-3858.
Organisms: Cercocebus sp., Rattus norvegicus
Protein: monkey [Cercocebus sp.]
Specific activity: 0.00022 µmol/min/mg (reverse reaction) [Cercocebus sp.]; 0.00029 µmol/min/mg (forward reaction) [Cercocebus sp.]; 0.00071 µmol/min/mg (forward reaction) [Rattus norvegicus]; 0.001 µmol/min/mg (reverse reaction) [Rattus norvegicus]
Source tissue: liver [Rattus norvegicus]

Matthews, R.G.; Ghose, C.; Green, J.M.; Matthews, K.D.; Dunlap, R.B. Folylpolyglutamates as substrates and inhibitors of folate-dependent enzymes (1987), Adv. Enzyme Regul., 26, 157-171.
Organisms: Sus scrofa
Inhibitors (-): folylpolyglutamate (overview); S-adenosylmethionine (inhibits both the reduction of the enzyme-bound flavin by 5-methyltetrahydrofolate and the reoxidation of reduced enzyme by 5,10-methylenetetrahydrofolate)

Burton, E.G.; Sallach, H.J. Methylenetetrahydrofolate reductase in the rat central nervous system: intracellular and regional distribution (1975), Arch. Biochem. Biophys., 166, 483-494.
Organisms: Cavia porcellus, Rattus norvegicus
Protein: guinea pig [Cavia porcellus]
Specific activity: distribution of specific activity in different parts of the central nervous system [Cavia porcellus, Rattus norvegicus]; 0.0000424 µmol/min/mg (liver homogenate) [Rattus norvegicus]; 0.000231 µmol/min/mg (brain homogenate) [Rattus norvegicus]
Localisation: cytoplasm [Rattus norvegicus]; soluble [Rattus norvegicus]
Source tissue: brain [Rattus norvegicus]; central nervous system (all regions) [Rattus norvegicus]; liver [Rattus norvegicus]

Matthews, R.G.; Kaufmann S. Characterization of the dihydropterin reductase activity of pig liver methylenetetrahydrofolate reductase (1980), J. Biol. Chem., 255, 6014-6017.
Organisms: Sus scrofa
Substrates and products: 5,10-methylenetetrahydrofolate + NADPH -> 5-methyltetrahydrofolate + NADP+ (enzyme catalyzes the reduction of quinoid dihydropterins without a 5-substituent)
Cofactors: FAD (flavoprotein)
KM: Km for various dihydropterin derivatives
Specific activity: 1.2 µmol/min/mg

Guenther, B.D.; Sheppard, C.A.; Tran, P.; Rozen, R.; Matthews, R.G.; Ludwig, M.L. The structure and properties of methylenetetrahydrofolate reductase from Escherichia coli suggest how folate ameliorates human hyperhomocysteinemia (1999), Nat. Struct. Biol., 6, 359-365.
Organisms: Escherichia coli
Protein: metF (P0AEZ1)
Cofactors: FAD
KM: 0.0039 mM for 5,10-methylenetetrahydrofolate; 0.017 mM for NADH
kcat: 23.5 s-1 for NADH
Variants: A177V (mutation does not affect Km or kcat values for NADH or 5,10-methylenetetrahydrofolate)
Subunits: tetramer (gel filtration)
Molecular weight: 108000 Da (A177V mutant enzyme, gel filtration); 190000 Da (wild type enzyme, gel filtration)
Purification: homogeneity

Matthews, R.G.; Sheppard, C.; Goulding, C. Methylenetetrahydrofolate reductase and methionine synthase: biochemistry and molecular biology (1998), Eur. J. Pediatr., 157, 54-59.
Organisms: Escherichia coli, Homo sapiens, Sus scrofa
Substrates and products: 5,10-methylenetetrahydrofolate + NADPH -> 5-methyltetrahydrofolate + NADP+ [Homo sapiens, Sus scrofa]
Cofactors: FAD [Homo sapiens]; FAD (non covalently bound) [Sus scrofa]; FAD (flavoprotein with non-covalently bound FAD) [Escherichia coli]
Inhibitors (-): S-adenosylmethionine [Homo sapiens]; S-adenosylmethionine (allosteric inhibition) [Sus scrofa]
Variants: A177V (enzyme is thermolabile) [Escherichia coli]
Subunits: dimer (2 * 77000) [Homo sapiens, Sus scrofa]
Molecular weight: 77000 Da (2 * 77000) [Homo sapiens, Sus scrofa]

Ravera, M.; Viazzi, F.; Berruti, V.; Leoncini, G.; Zagami, P.; Bezante, G.P.; Rosatto, N.; Ravazzolo, R.; Pontremoli, R.; Deferrari, G. 5,10-Methylenetetrahydrofolate reductase polymorphism and early organ damage in primary hypertension (2001), Am. J. Hypertens., 14, 371-376.
Organisms: Homo sapiens
Variants: C667T mutant enzyme is more thermolabile than wild type enzyme

Shan, X.; Wang, L.; Hoffmaster, R.; Kruger, W.D. Functional characterization of human methylenetetrahydrofolate reductase in Saccharomyces cerevisiae (1999), J. Biol. Chem., 274, 32613-32618.
Organisms: Homo sapiens
Variants: A1298C (high level of enzyme activity, retains 40% of its activity after 20 min at 55°C); C1141T (high level of enzyme activity, retains 40% of its activity after 20 min at 55°C); C667T (high level of enzyme activity, loses almost all its activity after 20 min at 55°C, enzyme in patients with TT or TC genotype are more thermolabile than wild type enzyme at 46°C); G164C (reduced enzyme activity); G458T (reduced enzyme activity); T980C (reduced enzyme activity)
Cloning: wild type and several mutants

Suormala, T.; Gamse, G.; Fowler, B. 5,10-Methylenetetrahydrofolate reductase (MTHFR) assay in the forward direction: residual activity in MTHFR deficiency (2002), Clin. Chem., 48, 835-843.
Organisms: Homo sapiens
Protein: patients with enzyme deficiency
KM: 0.026 mM for 5,10-methylenetetrahydrofolate; 0.03 mM for NADPH
Specific activity: specific activity in various patients with enzyme deficiencies; 0.413 µmol/min/mg
Source tissue: skin
Variants: C667T (high level of enzyme activity, loses almost all its activity after 20 min at 55°C, enzyme in patients with TT or TC genotype are more thermolabile than wild type enzyme at 46°C)
pH optimum: 6.3-6.9
Storage: -75°C, stable for at least 9 months in cell pellets and enzyme extracts

Weisberg, I.; Tran, P.; Christensen, B.; Sibani, S.; Rozen, R. A second genetic polymorphism in methylenetetrahydrofolate reductase (MTHFR) associated with decreased enzyme activity (1998), Mol. Genet. Metab., 64, 169-172.
Organisms: Homo sapiens
Protein: MTHFR (P42898) (patients with spina bifida)
Variants: A1298C decreased enzyme activity

Vanoni, M.A.; Lee, S.; Floss, H.G.; Matthews, R.G. Stereochemistry of reduction of methylenetetrahydrofolate to methyltetrahydrofolate catalyzed by pig liver methylenetetrahydrofolate reductase (1990), J. Am. Chem. Soc., 112, 3987-3992.
Organisms: Sus scrofa
Reaction and mechanism: 5-methyltetrahydrofolate + NAD(P)+ = 5,10-methylenetetrahydrofolate + NAD(P)H + H+ (mechanism, acceptor is free FAD, stereochemistry)
Substrates and products: 5,10-methylenetetrahydrofolate + reduced acceptor -> 5-methyltetrahydrofolate + oxidized acceptor (forward reaction: reduced acceptor is FADH2); 5,10-methylenetetrahydrofolate + reduced acceptor -> 5-methyltetrahydrofolate + oxidized acceptor (forward reaction: NADPH as reduced acceptor causes irreversible reduction of the flavin coenzyme FAD)
Cofactors: FAD (enzyme-bound FAD as coenzyme); FAD (flavoprotein, oxidized acceptor in reverse reaction); FADH2 (flavoprotein, reduced acceptor in forward reaction); NADPH (NADPH-dependent reduction of methylenetetrahydrofolate, NADPH irreversibly reduces the enzyme-bound flavin)
Source tissue: liver
Temperature optimum: 37 °C (assay at)

Buchanan, J.M. Methionine biosynthesis (hog liver) (1971), Methods Enzymol., 17B, 371-378.
Organisms: Escherichia coli, Escherichia coli 113-3, Sus scrofa
Natural substrates and products: 5,10-methylenetetrahydrofolate + FADH2 -> 5-methyltetrahydrofolate + FAD [Escherichia coli, Escherichia coli 113-3]; 5,10-methylenetetrahydrofolate + FADH2 -> 5-methyltetrahydrofolate + FAD (first step of conversion of 5,10-methylenetetrahydrofolate to methionine) [Sus scrofa]
Substrates and products: 5,10-methylenetetrahydrofolate + reduced acceptor <=> 5-methyltetrahydrofolate + oxidized acceptor (forward reaction: reduced acceptor is FADH2) [Escherichia coli, Sus scrofa, Escherichia coli 113-3]; 5,10-methylenetetrahydrofolate + reduced acceptor <=> 5-methyltetrahydrofolate + oxidized acceptor (reverse reaction: menadione as electron acceptor) [Escherichia coli, Sus scrofa, Escherichia coli 113-3]
Source tissue: liver [Sus scrofa]
Storage: -15°C, several months, stable [Sus scrofa]
Purification: 20fold purification [Sus scrofa]

Clark, J.E.; Ljungdahl, L.G. Purification and properties of 5,10-methylenetetrahydrofolate reductase from Clostridium formicoaceticum (1986), Methods Enzymol., 122, 392-399.
Organisms: Clostridium formicaceticum
Protein: strain ATCC 23439
Natural substrates and products: 5,10-methylenetetrahydrofolate + reduced ferredoxin -> 5-methyltetrahydrofolate + oxidized ferredoxin (physiological important reaction: enzyme catalyzes reduction of 5,10-methylenetetrahydrofolate with reduced ferredoxin); 5,10-methylenetetrahydrofolate + reduced ferredoxin -> 5-methyltetrahydrofolate + oxidized ferredoxin (enzyme is part of synthesis pathway of acetate from CO2 via a unique tetrahydrofolate-corrinoid pathway)
Substrates and products: 5,10-methylenetetrahydrofolate + reduced acceptor <=> 5-methyltetrahydrofolate + oxidized acceptor (forward reaction: reduced acceptor is FADH2); 5,10-methylenetetrahydrofolate + reduced acceptor <=> 5-methyltetrahydrofolate + oxidized acceptor (reverse reaction: menadione as electron acceptor); 5,10-methylenetetrahydrofolate + reduced acceptor <=> 5-methyltetrahydrofolate + oxidized acceptor (reverse reaction: FAD, rubredoxin, benzyl viologen and methylene blue as electron acceptor); 5,10-methylenetetrahydrofolate + reduced acceptor <=> 5-methyltetrahydrofolate + oxidized acceptor (forward reaction: reduced ferredoxin as reduced acceptor); 5-methyltetrahydrofolate + NAD+ <=> 5,10-methylenetetrahydrofolate + NADH + H+; no direct activity with pyridine nucleotides; not as electron donor: reduced rubredoxin; nitrate + reduced benzyl viologen -> nitrite + benzyl viologen
Cofactors: FAD (1.7 molecules enzyme-bound FAD per enzyme molecule); FAD (flavoprotein, oxidized acceptor in reverse reaction); FADH2 (flavoprotein, reduced acceptor in forward reaction); no direct activity with pyridine nucleotides: NADH, NADPH
Metals and ions: Iron (15.2 molecules iron per enzyme molecule, enzyme contains iron-sulfur clusters); iron-sulfur centre (enzyme contains 15.2 molecules iron and 19.5 molecules acid-labile sulfur as iron-sulfur clusters); Zinc (2.3 molecules zinc per enzyme molecule)
KM: 0.12 mM for 5-methyltetrahydrofolate; 11.1 mM for benzyl viologen
Specific activity: 139 µmol/min/mg
Subunits: octamer (alpha4,beta4, 4 * 26000 + 4 * 35000, SDS-PAGE)
Molecular weight: 26000 Da (alpha4,beta4, 4 * 26000 + 4 * 35000, SDS-PAGE); 35000 Da (alpha4,beta4, 4 * 26000 + 4 * 35000, SDS-PAGE); 237000 Da (gel filtration)
Stability: 0.005 mM FAD stabilizes enzyme during purification procedure
Oxidation stability: oxygen labile, half-life: less than 1 h in aerobic buffer, sodium dithionite prevents inactivation by oxygen

Clark, J.E.; Ljungdahl, L.G. Purification and properties of 5,10-methylenetetrahydrofolate reductase, an iron-sulfur flavoprotein from Clostridium formicoaceticum (1984), J. Biol. Chem., 259, 10845-10849.
Organisms: Clostridium formicaceticum
Protein: strain ATCC 23439
Natural substrates and products: 5,10-methylenetetrahydrofolate + FADH2 -> 5-methyltetrahydrofolate + FAD (enzyme in pathway of synthesis of acetate from CO2 via formate and a series of reactions involving tetrahydrofolate and a corrinoid, FADH2 and reduced ferredoxin may serve as natural reductants for 5,10-methylenetetrahydrofolate); 5,10-methylenetetrahydrofolate + reduced ferredoxin -> 5-methyltetrahydrofolate + oxidized ferredoxin (enzyme in pathway of synthesis of acetate from CO2 via formate and a series of reactions involving tetrahydrofolate and a corrinoid, FADH2 and reduced ferredoxin may serve as natural reductants for 5,10-methylenetetrahydrofolate, electron transfer from reduced ferredoxin via iron-sulfur centers via enzyme-bound FAD to 5,10-methylenetetrahydrofolate); 5,10-methylenetetrahydrofolate + reduced ferredoxin -> 5-methyltetrahydrofolate + oxidized ferredoxin (physiological important reaction: enzyme catalyzes reduction of 5,10-methylenetetrahydrofolate with reduced ferredoxin)
Substrates and products: 5,10-methylenetetrahydrofolate + reduced acceptor <=> 5-methyltetrahydrofolate + oxidized acceptor (forward reaction: reduced acceptor is FADH2); 5,10-methylenetetrahydrofolate + reduced acceptor <=> 5-methyltetrahydrofolate + oxidized acceptor (reverse reaction: menadione as electron acceptor); 5,10-methylenetetrahydrofolate + reduced acceptor <=> 5-methyltetrahydrofolate + oxidized acceptor (reverse reaction: FAD, rubredoxin, benzyl viologen and methylene blue as electron acceptor); 5,10-methylenetetrahydrofolate + reduced acceptor <=> 5-methyltetrahydrofolate + oxidized acceptor (forward reaction: reduced ferredoxin as reduced acceptor); 5-methyltetrahydrofolate + NAD+ <=> 5,10-methylenetetrahydrofolate + NADH + H+; no direct activity with pyridine nucleotides; nitrate + reduced benzyl viologen -> nitrite + benzyl viologen
Cofactors: FAD (1.7 molecules enzyme-bound FAD per enzyme molecule); FAD (flavoprotein, oxidized acceptor in reverse reaction); FADH2 (flavoprotein, reduced acceptor in forward reaction); no direct activity with pyridine nucleotides: NADH, NADPH
Metals and ions: Iron (15.2 molecules iron per enzyme molecule, enzyme contains iron-sulfur clusters); iron-sulfur centre (enzyme contains 15.2 molecules iron and 19.5 molecules acid-labile sulfur as iron-sulfur clusters); Zinc (2.3 molecules zinc per enzyme molecule)
KM: 0.12 mM for 5-methyltetrahydrofolate; 11.1 mM for benzyl viologen
Specific activity: 139 µmol/min/mg
Subunits: octamer (alpha4,beta4, 4 * 26000 + 4 * 35000, SDS-PAGE); octamer (determined at pH 7.4); tetramer (alpha2,beta2, 2 * 26000 + 2 * 35000, determined at pH 9, SDS-PAGE)
Molecular weight: 26000 Da (alpha4,beta4, 4 * 26000 + 4 * 35000, SDS-PAGE); 26000 Da (alpha2,beta2, 2 * 26000 + 2 * 35000, determined at pH 9, SDS-PAGE); 35000 Da (alpha4,beta4, 4 * 26000 + 4 * 35000, SDS-PAGE); 35000 Da (alpha2,beta2, 2 * 26000 + 2 * 35000, determined at pH 9, SDS-PAGE); 124000 Da (determination at pH 9, alpha2,beta2 enzyme form, PAGE); 237000 Da (gel filtration); 237000 Da (determination at pH 7.4, alpha4,beta4 enzyme form)
pH optimum: 7.8-8
Temperature optimum: 37 °C (assay at)
pH stability: 7.1-7.6 (at this pH-range enzyme is more stable in Tris-HCl than in triethanolamine-HCl or phosphate buffers)
Stability: 0.005 mM FAD stabilizes enzyme during purification procedure
Storage: 10°C, 50 mM Tris-HCl buffer, pH 7.4, 20% glycerol, 2 mM dithionite, in an anaerobic chamber, a few weeks, stable; frozen, 50 mM Tris-HCl buffer, pH 7.4, 20% glycerol, 2 mM dithionite, longer time, 10-20% loss of activity
Oxidation stability: oxygen labile, half-life: less than 1 h in aerobic buffer, sodium dithionite prevents inactivation by oxygen

Katzen, H.M.; Buchanan, J.M. Enzymatic synthesis of the methyl group of methionine. VIII. Repression ûderepression, purification, and properties of 5,10-methylene-tetrahydrofolate reductase from Escherichia coli (1965), J. Biol. Chem., 240, 825-835.
Organisms: Escherichia coli, Escherichia coli 113-3
Natural substrates and products: 5,10-methylenetetrahydrofolate + FADH2 -> 5-methyltetrahydrofolate + FAD (biosynthesis of 5-methyltetrahydrofolate, a donor of methyl groups of methionine) [Escherichia coli, Escherichia coli 113-3]
Substrates and products: 5,10-methylenetetrahydrofolate + reduced acceptor <=> 5-methyltetrahydrofolate + oxidized acceptor (under anaerobic conditions and in absence of electron acceptors, the equilibrium lies far to the 5-methyltetrahydrofolate formation, inclusion of menadione or oxygen promotes the oxidation of 5-methyltetrahydrofolate) [Escherichia coli, Escherichia coli 113-3]; 5,10-methylenetetrahydrofolate + reduced acceptor <=> 5-methyltetrahydrofolate + oxidized acceptor (forward reaction: reduced acceptor is FADH2) [Escherichia coli, Escherichia coli 113-3]; no direct activity with pyridine nucleotides [Escherichia coli, Escherichia coli 113-3]
Cofactors: FAD (enzyme-bound FAD) [Escherichia coli]; FAD (flavoprotein, oxidized acceptor in reverse reaction) [Escherichia coli]; FADH2 (flavoprotein, reduced acceptor in forward reaction) [Escherichia coli]; no direct activity with pyridine nucleotides: NADH, NADPH [Escherichia coli]
Inhibitors (-): vitamin B12 and methionine can repress enzyme biosynthesis [Escherichia coli]
pH optimum: 6.3-6.4 (formation of 5-methyltetrahydrofolate) [Escherichia coli]
Temperature optimum: 37 °C (assay at) [Escherichia coli]
Stability: FAD stabilizes [Escherichia coli]
Purification: about 100fold purification [Escherichia coli]

Kutzbach, C.; Stokstad, E.L.R. Feedback inhibition of methylene-tetrahydrofolate reductase in rat liver by S-adenosylmethionine (1967), Biochim. Biophys. Acta, 139, 217-220.
Organisms: Rattus norvegicus
Natural substrates and products: 5,10-methylenetetrahydrofolate + NADH -> 5-methyltetrahydrofolate + NAD+ (physiological direction: 5-methyltetrahydrofolate formation, inhibition by S-adenosylmethionine functions as a feedback-type metabolic regulation in vivo)
Substrates and products: 5,10-methylenetetrahydrofolate + reduced acceptor <=> 5-methyltetrahydrofolate + oxidized acceptor (reverse reaction: menadione as electron acceptor); 5,10-methylenetetrahydrofolate + reduced acceptor <=> 5-methyltetrahydrofolate + oxidized acceptor (forward reaction: NADH as reduced acceptor)
Cofactors: NADH
Inhibitors (-): S-adenosylmethionine (inhibitory effect at a physiological concentration, dependent on incubation temperature, binds to an allosteric regulatory site different from catalytic site, reversed by S-adenosylhomocysteine; in vivo feedback-inhibition)
Ki: 0.2 mM for S-adenosylmethionine
KM: 0.06-0.08 mM for 5-methyltetrahydrofolate (fresh extract)
Source tissue: liver
Temperature optimum: 30 °C (assay at)

Cheng, F.W.; Shane, B.; Stokstad, E.L.R. Pentaglutamate derivatives of folate as substrates for rat liver tetrahydropteroylglutamate methyltransferase and 5,10-methylenetetrahydrofolate reductase (1975), Can. J. Biochem., 53, 1020-1027.
Organisms: Rattus norvegicus
Protein: adult male Sprague-Dawley rats, fed a Purina lab chow diet
Substrates and products: 5,10-methylene-5,6,7,8-tetrahydropteroylpentaglutamate + reduced acceptor -> (+)-5-methyl-5,6,7,8-tetrahydropteroylpentaglutamate + oxidized acceptor (equilibrium lies far in favor of 5-methyl-5,6,7,8-tetrahydropteroylpentaglutamate formation, pentaglutamate form binds to the same enzyme site as monoglutamate form; product: menadione as acceptor for 5,10-methylene-5,6,7,8-tetrahydropteroylpentaglutamate formation); 5,10-methylenetetrahydrofolate + reduced acceptor -> 5-methyltetrahydrofolate + oxidized acceptor (forward reaction: reduced acceptor is FADH2; product: product is (+)-5-methyl-5,6,7,8-tetrahydropteroylmonoglutamate); 5,10-methylenetetrahydrofolate + reduced acceptor -> 5-methyltetrahydrofolate + oxidized acceptor (5,10-methylene-5,6,7,8-tetrahydropteroylmonoglutamate as substrate; product: product is (+)-5-methyl-5,6,7,8-tetrahydropteroylmonoglutamate); 5,10-methylenetetrahydrofolate + reduced acceptor -> 5-methyltetrahydrofolate + oxidized acceptor (equilibrium lies far in favor of 5-methyltetrahydrofolate formation; product: product is (+)-5-methyl-5,6,7,8-tetrahydropteroylmonoglutamate); 5,10-methylenetetrahydrofolate + reduced acceptor -> 5-methyltetrahydrofolate + oxidized acceptor (reverse reaction: menadione as electron acceptor; product: product is (+)-5-methyl-5,6,7,8-tetrahydropteroylmonoglutamate); 5,10-methylenetetrahydrofolate + reduced acceptor -> 5-methyltetrahydrofolate + oxidized acceptor (forward reaction: NADH as reduced acceptor; product: product is (+)-5-methyl-5,6,7,8-tetrahydropteroylmonoglutamate); 5-methyltetrahydrofolate + NAD+ <=> 5,10-methylenetetrahydrofolate + NADH + H+; reverse reaction: not NADP+ as acceptor
Cofactors: FAD (flavoprotein, oxidized acceptor in reverse reaction); FADH2 (flavoprotein, reduced acceptor in forward reaction); NADH
Inhibitors (-): (+)-5-methyl-5,6,7,8-tetrahydropteroylpentaglutamate (inhibits at high concentrations); S-adenosylmethionine (in vivo feedback-inhibition)
Ki: 0.04-0.051 mM for (+)-5-methyl-5,6,7,8-tetrahydropteroylpentaglutamate
KM: 0.003 mM for (+)-5-methyl-5,6,7,8-tetrahydropteroylpentaglutamate; 0.023 mM for 5-methyltetrahydrofolate
Specific activity: specific activity is greater with the monoglutamate substrate than with the pentaglutamate
Source tissue: liver
pH optimum: 6.7 (5-methyltetrahydrofolate and 5-methyl-5,6,7,8-tetrahydropteroylpentaglutamate as substrates)
pH range: 6-8 (pH 6: about 70% of activity maximum, pH 8: about 35% of activity maximum with 5-methyl-5,6,7,8-tetrahydropteroylmonoglutamate, about 65% of activity maximum with 5-methyl-5,6,7,8-tetrahydropteroylpentaglutamate)
Temperature optimum: 30 °C (assay at)
Purification: more than 100fold partial purification